THPO: pathway-derived functional interactions
Reactome functional interaction network. Organism: Homo sapiens.

- THPO acts on [activation] GRB2, JAK2, PIK3CA, PIK3R1, SHC1, STAT3, STAT5A.
- THPO acts on and is acted on by [activation, expression control] STAT1.
- THPO is acted on by [expression control] CREB1, PAX8, TFAP2A.
- THPO is functionally linked, without direction, to [same complex, shared input] MPL.